5-phospho-alpha-D-ribose 1-diphosphate biosynthesis in Shigella dysenteriae serotype 1 (strain Sd197)

Class: Metabolic intermediate biosynthesis

Sub-pathway: 5-phospho-alpha-D-ribose 1-diphosphate from D-ribose 5-phosphate (route II)
Step 3 of 3: Ribose 1,5-bisphosphate phosphokinase PhnN, gene phnN (SDY_4122), UniProt Q329H3, EC 2.7.4.23
  alpha-D-ribose 1,5-bisphosphate + ATP = 5-phospho-alpha-D-ribose 1-diphosphate + ADP [RHEA:20109]
  Evidence for the pathway: by sequence model
